A KEGG ortholog group

Pathways:
* Thermogenesis (map04714)

Diseases:
* Mitochondrial complex I deficiency (H00473)

Functional classification:
* KEGG Orthology (KO) > Brite Hierarchies > Protein families: genetic information processing > Mitochondrial biogenesis
* Mitochondrial biogenesis > Mitochondrial quality control factors > Mitochondrial respiratory chain complex assembly factors > Complex-I assembly factors

The ortholog described above: NADH dehydrogenase [ubiquinone] 1 alpha subcomplex assembly factor 2
KEGG ortholog K18160
Symbol: NDUFAF2

Genes in model organisms:
* Homo sapiens (human): NDUFAF2
* Mus musculus (house mouse): Ndufaf2
* Drosophila melanogaster (fruit fly): CG43346
* Caenorhabditis elegans (nematode): Y116A8C.30, ndua-12
* Arabidopsis thaliana (thale cress): AT4G26965
* Rattus norvegicus (rat): Ndufaf2
* Danio rerio (zebrafish): ndufaf2
* Oryza sativa japonica (Japanese rice): 4347480

References:
* Ogilvie I et al. A molecular chaperone for mitochondrial complex I assembly is mutated in a progressive encephalopathy. J Clin Invest 115:2784-92 (2005) PMID:16200211
